# N-acetylneuraminate epimerase
EC 5.1.3.24
Class: Isomerases > Racemases and epimerases > Acting on carbohydrates and derivatives
Systematic name: N-acetyl-alpha-neuraminate 2-epimerase
Also called: sialic acid epimerase; N-acetylneuraminate mutarotase; NanM; NanQ

[Reaction]
N-acetyl-alpha-neuraminate = N-acetyl-beta-neuraminate (oveall reaction)
(1a) N-acetyl-alpha-neuraminate = aceneuramate
(1b) aceneuramate = N-acetyl-beta-neuraminate

[Reactions in KEGG]
N-Acetyl-alpha-neuraminate <=> N-Acetyl-beta-neuraminate (R09797)
N-Acetyl-alpha-neuraminate <=> Aceneuramate (R12769)
Aceneuramate <=> N-Acetyl-beta-neuraminate (R12770)

[Substrates]
N-acetyl-alpha-neuraminate; aceneuramate

[Products]
N-acetyl-beta-neuraminate; aceneuramate

[Comment]
Sialoglycoconjugates present in vertebrates are linked exclusively by alpha-linkages and are released in alpha form during degradation. This enzyme accelerates maturotation to the beta form via the open form (which also occurs as a slow spontaneous reaction). The open form is necessary for further metabolism by the bacteria.

[Orthologs]
N-acetylneuraminate epimerase (nanM, K17948): E. coli nanM

[History]
EC 5.1.3.24 created 2011, modified 2021

[References]
Severi E et al. Sialic acid mutarotation is catalyzed by the Escherichia coli beta-propeller protein YjhT. J Biol Chem 283:4841-9 (2008) PMID:18063573
Kentache T et al. The metalloprotein YhcH is an anomerase providing N-acetylneuraminate aldolase with the open form of its substrate. J Biol Chem 296:100699 (2021) PMID:33895133
